Text mining of the figure suggests these Homo sapiens genes: CASTOR1, RHEB, SLC38A9, ARF1

Caption: Amino acid sensing by mTORC1. (A) The Rag-dependent signaling pathway. Ala, Arg, His, Leu, Met, Ser, Thr, and Val can filter through upstream sensors in order to activate the Rag GTPases. Under sufficient amino acid conditions, the Rag GTPase heterodimer (GTP-RagA or RagB and GDP-RagC or RagD) interacts with mTORC1 at the lysosome, where Rheb resides. The Ragulator (consisting of p18, p14, MP1, C7orf59 and HBXIP) then anchors the Rag proteins to the lysosome and acts as a GEF for RagA and RagB. The FLCN-FNIP complex is a GAP for RagC and RagD. The v-ATPase, which is required for amino acid signaling to mTORC1, then binds to the Ragulator. KICSTOR (consisting of KPTN, ITFG2, C12orf66, and SZT2) anchors GATOR1 (consisting of DEPDC5, NPRL2 and NPRL3), the GAP for RagA and RagB, to the lysosome. GATOR2 (consisting of SEC13, SEH1L, WDR24, WDR59, and MIOS) inhibits GATOR1, through an unknown mechanism. Sestrin2 and CASTOR1 bind to GATOR2, preventing the inhibition of GATOR1 by GATOR2. Leu and Arg bind to sensors Sestrin2 and CASTOR1, respectively, which blocks Sestrin2-GATOR2 and CASTOR1-GATOR2 from interacting. (B) The Rag-independent signaling pathway. Only Gln and Asn activate mTORC1. The only known components that are required are the v-ATPase, Rheb, and the small GTPase Arf1. The cycling of Arf1 between a GTP- and a GDP-bound state promotes mTORC1 activation and lysosomal localization through an unknown mechanism. Adenosine diphosphate ribosylation factor 1 (Arf1); cellular Arg sensor for mTORC1 subunit 1 (CASTOR1); DEP domain containing 5 (DEPDC5); folliculin (FLCN); folliculin interacting protein (FNIP); GTPase-activating protein activity toward Rags (GATOR1); guanine nucleotide exchange factor (GEF); GTPase activating protein (GAP); hepatitis B virus X-interacting protein (HBXIP); integrin α FG-GAP repeat containing 2 (ITFG2); Kaptin (KPTN); meiosis regulator for oocyte development (MIOS); MEK partner 1 (MP1); mTOR complex 1 (mTORC1); NPR2 like, GATOR1 complex subunit (NPRL2); NPR3 like, GATOR1 complex subunit (NPRL3); vacuolar H+-ATPase (v-ATPase); Ras homolog enriched in brain (Rheb); SEH1-like nucleoporin (SEH1L); solute carrier family 38 member 9 (SLC38A9); seizure threshold 2 (SZT2); tuberous sclerosis complex (TSC); WD repeat-containing protein 24 (WDR24); WD repeat-containing protein 59 (WDR59).
Paper: Regulation of mTORC1 by Upstream Stimuli. Chase H. Melick, et al. Genes (Basel). 2020 Sep;11(9):989. PMC7565831, F3
Pathway figure: Amino acid sensing by mTORC1
